MNXR178968: TRANS-RXNAVI-26732.ce.brachyexp.CPD-355_CPD-355

Reaction: D-arabinitol [side 1] + H(+) [side 1] + ADP [side 1] + phosphate [side 1] = D-arabinitol [side 2] + ATP [side 1] + H2O [side 1]
Mass and charge balanced. Transport between compartments.
Compounds:
- D-arabinitol (MNXM1018; chebi:18333), C5H12O5, charge 0, SMILES OC[C@@H](O)C(O)[C@H](O)CO
- H(+) (MNXM1; mnx:PROTON), H, charge 1, SMILES [H+]
- ADP (MNXM40333; chebi:456216), C10H12N5O10P2, charge -3, SMILES NC1=NC=NC2=C1N=CN2[C@@H]1O[C@H](COP(=O)([O-])OP(=O)([O-])[O-])[C@@H](O)[C@H]1O
- phosphate (MNXM9; chebi:43474), HO4P, charge -2, SMILES [H]OP(=O)([O-])[O-]
- ATP (MNXM3; chebi:30616), C10H12N5O13P3, charge -4, SMILES NC1=NC=NC2=C1N=CN2[C@@H]1O[C@H](COP(=O)([O-])OP(=O)([O-])OP(=O)([O-])[O-])[C@@H](O)[C@H]1O
- H2O (WATER; mnx:WATER), H2O, charge 0, SMILES [H]O[H]
EC numbers: 7.5.2.M2

The same reaction in each source database:
- MetaCyc RXN-23381: ATP [inside] + D-arabinitol [outside] + H2O [inside] => ADP [inside] + phosphate [inside] + D-arabinitol [inside] + H+ [inside]
- ModelSEED rxn29748 (TRANS-RXNAVI-26732.ce.brachyexp.CPD-355_CPD-355): H2O [inside] + ATP [inside] + D-Lyxitol [outside] = ADP [inside] + Phosphate [inside] + H+ [inside] + D-Lyxitol [inside]
